One subsystem of Published model iRS1563, a genome-scale metabolic model of Zea mays: 18 reactions and 19 genes.
The model file names no subsystems; reactions are grouped by the subsystem or pathway that their identifiers have in BiGG, VMH, KEGG or MetaCyc, so a group may be only a fragment of its pathway.

- UDP-N-acetyl-D-glucosamine + Glycan (G00001_c) => UDP + Glycan (G00002_c) in the cytoplasm. R05970_c, encoded by LOC100216664.
- Glycan (G00002_c) + Glycan (G10614_c) => GDP + Glycan (G00003_c) in the cytoplasm. R05972_c, encoded by LOC100216722.
- Glycan (G00003_c) + Glycan (G10614_c) <=> Glycan (G00004_c) + Glycan (G10620_c) in the cytoplasm. R05973_c, encoded by GRMZM2G454952.
- UDP-N-acetyl-D-glucosamine + Glycan (G00001_p) => UDP + Glycan (G00002_p) in the plastid. R05970_p, encoded by LOC103630432.
- 4 H2O + Glycan (G00011_c) <=> 4 D-Mannose + Glycan (G00012_c) in the cytoplasm. R05982_c, encoded by LOC100274333 or LOC100285558.
- UDP-N-acetyl-D-glucosamine + Glycan (G00012_c) <=> UDP + Glycan (G00013_c) in the cytoplasm. R05983_c, encoded by LOC100274333 or LOC100285558.
- 2 H2O + Glycan (G00013_c) => 2 D-Mannose + Glycan (G00014_c) in the cytoplasm. R05984_c, encoded by LOC100284681 and LOC103648263 and GRMZM2G399821.
- Dolichyl phosphate D-mannose + Glycan (G00006_c) => Dolichyl phosphate + Glycan (G10595_c) in the cytoplasm. R06258_c, encoded by LOC100283443.
- UDP-glucose + Dolichyl phosphate <=> UDP + Dolichyl beta-D-glucosyl phosphate in the cytoplasm. UDPglucose:dolichyl-phosphate beta-D-glucosyltransferase, encoded by (LOC100285653 or LOC100285653) or LOC100285653.
- UDP-N-acetyl-D-glucosamine + Dolichyl phosphate => UMP + N-Acetyl-D-glucosaminyldiphosphodolichol in the cytoplasm. UDP-N-acetyl-D-glucosamine:dolichyl-phosphate N-acetyl-D-glucosamine phosphotransferase, encoded by LOC100216664.
- Dolichyl phosphate D-mannose + Glycan (G10595_c) => Dolichyl phosphate + Glycan (G10596_c) in the cytoplasm. R06259_c, encoded by LOC100193772 or LOC100383103 or LOC100193772 or LOC542127 or GRMZM2G095945 or LOC542127.
- Dolichyl phosphate D-mannose + Glycan (G10597_c) => Dolichyl phosphate + Glycan (G00007_c) in the cytoplasm. R06261_c, encoded by LOC103651195 or LOC103651195.
- Glycan (G00007_c) + Glycan (G10618_c) => Dolichyl phosphate + Glycan (G10598_c) in the cytoplasm. R06262_c, encoded by LOC100284964.
- Glycan (G10598_c) + Glycan (G10618_c) => Dolichyl phosphate + Glycan (G10599_c) in the cytoplasm. R06263_c, no gene assigned.
- Glycan (G10599_c) + Glycan (G10618_c) => Dolichyl phosphate + Glycan (G00008_c) in the cytoplasm. R06264_c, no gene assigned.
- Protein asparagine + Glycan (G00008_c) => Dolichyl diphosphate + Glycan (G00009_c) in the cytoplasm. R05976_c, encoded by LOC100285190.
- H2O + Dolichyl diphosphate => Orthophosphate + H+ + Dolichyl phosphate in the cytoplasm. Dolichyl-diphosphate phosphohydrolase, encoded by (LOC100285653 or LOC100285653) or LOC100285653.
- H2O + Glycan (G00009_c) => D-Glucose + Glycan (G00171_c) in the cytoplasm. R05979_c, encoded by LOC541614 or LOC541614.

Genes: LOC100285653, LOC100216664, LOC103630432, LOC100216722, GRMZM2G454952, LOC100285190, LOC541614, LOC100274333, LOC100285558, LOC100284681, LOC103648263, GRMZM2G399821, LOC100283443, LOC100193772, LOC100383103, LOC542127, GRMZM2G095945, LOC103651195, LOC100284964

Subsystem: N-Glycan biosynthesis